NsrR regulon
Psychromonas sp. CNPT3, RegPrecise 3

Biological process: Nitrosative stress response
Effector: Nitric oxide
Regulator family: Rrf2
Regulator locus tag: PCNPT3_03591
Regulog: NsrR - Psychromonadaceae/Aeromonadales
Regulator type: Transcription factor
Regulation mode: repressor
Size: 2 genes in 2 operons
Method: comparative genomics reconstruction; positions are relative to the first gene's start codon

Regulated operons:
- hmp. Site: ACATGTATTTTAAATGCAACT at -36 (score 5). Genes: hmp (PCNPT3_03586): Flavohemoprotein (Hemoglobin-like protein) (Flavohemoglobin) (Nitric oxide dioxygenase) (EC 1.14.12.17).
- nsrR. Site: AGTTGCATTTAAAATACATGT at -86 (score 5). Genes: nsrR (PCNPT3_03591): Nitrite-sensitive transcriptional repressor NsrR.
